Caption: Autophagy can be targeted at multiple points on its regulatory pathways. (1) Activation of mTOR inhibits induction of autophagy, thus mTOR inhibitors are strong inducers of autophagy. (2) As the activity of mTOR is regulated by the class I PI3K-AKT pathway, the inhibitors of PI3K can stimulate autophagy. (3) EGFR is an upstream regulator of the class I PI3K/Akt pathway, so inhibition of EGFR activates autophagy through suppressing mTOR. (4) AMPK activates autophagy via suppressing mTOR or directly stimulating Ulk1 activity, thus activators of AMPK can induce autophagy. (5) The intracellular level of IP3 negatively regulates autophagy via an mTOR-independent mechanism; inhibiting this pathway can induce autophagy. (6) The antiapoptotic proteins Bcl-2 and Bcl-XL can interact with Beclin 1 through the Bcl-2 homology 3 (BH3) domain, thereby inhibiting Beclin1-dependent autophagy; thus, the small molecule mimetics of BH3 can activate autophagy by blocking the interaction between Bcl-2 and Beclin1. (7) Class III PI3K is critical for autophagy initiation, so its inhibitors can suppress autophagy by blocking the formation of autophagosome. (8) Inhibitors of the lysosomal enzymes and lysosomotropic agents that elevate the lysosomal pH can inhibit autophagy through blocking fusion of the autophagosome with the lysosome and degradation of the autolysosome.
Paper: Therapeutic Targeting of Autophagy in Disease: Biology and Pharmacology. Yan Cheng, et al. Pharmacol Rev. 2013 Oct;65(4):1162-1197. PMC3799234, Fig. 3
Pathway figure: Autophagy can be targeted at multiple points on its regulatory pathways
